Possible Homo sapiens genes, matched automatically to the figure's text: WAC, WWP1, PIK3CA, PIK3CG, PIK3R3, PIK3R4, PIK3CB, PIK3CD, PIK3R5, PIK3R6, AKT2, AKT3, AKT1

Caption: Inhibition of circWAC can increase chemosensitivity to PTX in vivo. a Image of representative resected tumors from four groups of xenografted nude mice on the 36th day. b Tumor volumes were monitored during the 36-d time course. c The expression levels of circWAC, miR-142 and WWP1 in tumor tissues were determined by qRT-PCR. d The levels of WWP1 and pS473-AKT in tumor tissues were detected by Western blotting. e H&E staining was performed to evaluate tissue morphology, and IHC was performed to visualize WWP1 and pS473-AKT. *P < 0.05, **P < 0.01, ***P < 0.001
Paper: CircWAC induces chemotherapeutic resistance in triple-negative breast cancer by targeting miR-142, upregulating WWP1 and activating the PI3K/AKT pathway. Lei Wang, et al. Mol Cancer. 2021;20:43. PMC7919093, F9
Pathway figure: Inhibition of circWAC can increase chemosensitivity to PTX in vivo
